EC 4.2.3.161: (3S)-(+)-asterisca-2(9),6-diene synthase

Reaction catalysed:
- (2E,6E)-farnesyl diphosphate = (3S)-(+)-asterisca-2(9),6-diene + diphosphate
Comments:
- The sequiterpene (3S)-(+)-asterisca-2(9),6-diene has been shown to be synthezised in the slime-mold Dictyostelium discoideum.
- The enzyme is specific for (2E,6E)-farnesyl diphosphate.
Class: Lyases (EC 4.-.-.-) > Carbon-oxygen lyases (EC 4.2.-.-) > Acting on phosphates (EC 4.2.3.-)
Rhea reactions: (2E,6E)-farnesyl diphosphate = (3S)-(+)-asterisca-2(9),6-diene + diphosphate (RHEA:53632)

Swiss-Prot proteins (1 in 1 organisms):
- Dictyostelium discoideum (Social amoeba): TPS2 (Q7KWU0)
